U2AF1L4: innate immunity interactions
Curated in InnateDB. Organism: Homo sapiens.

- SUZ12 interacts with U2AF1L4 (physical association). anti bait coimmunoprecipitation, epithelial cell, prostate gland, PMID 24457600; affinity chromatography technology, PMID 24457600